Reaction: thiosulfate (MNXM1094289) + glutathione (MNXM490899) = H(+) (MNXM1) + S-sulfanylglutathione (MNXM2032) + sulfite (MNXM726339)
Mass and charge balanced.
Compounds:
- thiosulfate (MNXM1094289; chebi:33542), HO3S2, charge -1, SMILES [H]SS(=O)(=O)[O-]
- glutathione (MNXM490899; chebi:57925), C10H16N3O6S, charge -1, SMILES [NH3+][C@@H](CCC(=O)N[C@@H](CS)C(=O)NCC(=O)[O-])C(=O)[O-]
- H(+) (MNXM1; mnx:PROTON), H, charge 1, SMILES [H+]
- S-sulfanylglutathione (MNXM2032; chebi:58905), C10H16N3O6S2, charge -1, SMILES [NH3+][C@@H](CCC(=O)N[C@@H](CSS)C(=O)NCC(=O)[O-])C(=O)[O-]
- sulfite (MNXM726339; chebi:17359), O3S, charge -2, SMILES O=S([O-])[O-]

The same reaction in each source database:
- MetaCyc: glutathione + thiosulfate => S-sulfanylglutathione + sulfite + H+
- MetaCyc: S-sulfanylglutathione + sulfite + H+ => glutathione + thiosulfate
- Rhea: thiosulfate + glutathione = S-sulfanylglutathione + sulfite + H(+)
- ModelSEED: GSH + H2S2O3 = Sulfite + S-Sulfanylglutathione

Names: thiosulfate sulfurtransferase
EC numbers: 2.8.1.1 (thiosulfate sulfurtransferase)
Source identifiers: MetaCyc RXN-19033, MetaCyc RXN-19040, Rhea 55976, ModelSEED rxn40668
MetaNetX MNXR170613
